PNPLA4: pathway-derived functional interactions
Reactome functional interaction network. Organism: Homo sapiens.

PNPLA4 is inhibited by (-) [inhibition] PLIN3.